MNXR159425: 2-lysophosphatidylethanolamine O-acyl transferase (18:0/18:3(9Z,12Z,15Z))

Reaction: Phosphatidylethanolamine(18:0/18:3(9Z,12Z,15Z)) (MNXM1093870) + CoA (MNXM727276) = (9Z,12Z,15Z)-octadecatrienoyl-CoA (MNXM1104785) + 1-octadecanoyl-sn-glycero-3-phosphoethanolamine (MNXM722840)
Not balanced or not checked.

The same reaction in each source database:
- BiGG LPEAT_STC_ALNA_sn2_c (2-lysophosphatidylethanolamine O-acyl transferase (18:0/18:3(9Z,12Z,15Z))): Coenzyme A + Phosphatidylethanolamine(18:0/18:3(9Z,12Z,15Z)) = Alpha-Linolenoyl-CoA + 1-Acyl-sn-glycero-3-phosphoethanolamine (n-C18:0)
